Automatic matches of the figure's words to Homo sapiens gene names (unchecked): TF, SLC1A5, GLS, STEAP3, GSS, GPX4

Caption: Ferroptosis Signaling Pathway. Cys, cysteine; DMT1, divalent metal transporter 1; FE, iron; GCL, glutamate-cysteine ligase; Gln, glutamine; GLS, glutaminase; Glu, glutamate; Gly, glycine; GPX4, glutathione peroxidase 4; GSH, glutathione; GSS, glutathione synthetase; PUFA, polyunsaturated fatty acid; SLC1A5, solute carrier family 1 member 5; STEAP3, six-transmembrane epithelial antigen of prostate
Paper: The impact and relevance of techniques and fluids on lung injury in machine perfusion of lungs. Florian Ponholzer, et al. Front Immunol. 2024;15(NA). PMC10950925, F5
Pathway figure: Ferroptosis Signaling Pathway
